# 1-Octadecanoyl-sn-glycero-3-phosphoethanolamine
KEGG compound C21484

## Properties
- Formula: C23H48NO7P
- Exact mass: 481.3168
- Mol weight: 481.60

## Pathways
- Ferroptosis (map04216)

## Classification
- Lipids > GP  Glycerophospholipids > GP02 Glycerophosphoethanolamines > GP0205 Monoacylglycerophosphoethanolamines

## Cross-references
- PubChem: 329970436
- PDB-CCD: 82T[PDBj]
